Subunit: KMT2D
Organism: Homo sapiens

Complexes listed under this subunit:
- KMT2D, TET3 [PDB; PDB:8u2y]
- KMT2D, ASXL2 [PDB; PDB:9atn]